Relations of Homo sapiens RHOC in Comparative Toxicogenomics Database, through Pathway Commons
This database curates links between chemicals and genes. Its gene-to-gene pairs are inferred by rule, often only because both genes are linked to the same chemical, so the cited papers may not show a direct effect.

RHOC has its expression controlled by INS [PMID 28628672]; NOG [PMID 27188386]; RNF168 [PMID 34873829].
RHOC is affected by 1-chloro-2,4-dinitrobenzene [PMID 16314067]; 2,2',4,4'-Tetrabromodiphenyl ether [PMID 31675489]; 2,3,7,8-tetrachlorodibenzodioxine [PMID 19770486, 20106945, 21632981]; 2,4,6-tribromophenol [PMID 31675489]; 2,4-dibromophenyl 2,4,6-tribromophenyl ether [PMID 31675489]; 3,3',5,5'-tetrabromobisphenol A [PMID 31675489]; 3-isobutyl-1-methyl-7H-xanthine [PMID 28628672]; 3-methylcholanthrene [PMID 22579512]; 5-aza-2'-deoxycytidine [PMID 23300844]; Arsenic Trioxide [PMID 26238599]; Benzo[k]fluoranthene [PMID 22579512]; Chitosamine [PMID 16142878]; Delta(9)-tetrahydrocannabinol [PMID 32103029]; Glucosamine [PMID 16142878]; Indeno[1,2,3-cd]pyrene [PMID 22579512]; N(alpha)-methyl-L-tryptophan [PMID 31054353]; N-benzyloxycarbonyl-L-leucyl-L-leucyl-L-leucinal [PMID 34873829]; Tanshinone I [PMID 15849732]; acrolein [PMID 32699268]; aflatoxin B1 [PMID 20106945, 21632981, 21641981, 23630614, 25378103, 27153756 and 1 more]; all-trans-retinoic acid [PMID 23724009]; alpha-pinene [PMID 32699268]; atorvastatin [PMID 18172863]; atrazine [PMID 22378314]; azathioprine [PMID 22623647].
RHOC is affected by benzo[a]pyrene [PMID 21632981, 22228805, 22316170, 22579512, 26238291]; bisphenol A [PMID 28628672, 29275510]; bisphenol F [PMID 28628672, 34186270]; cadmium dichloride [PMID 26238599]; celecoxib [PMID 18172863]; chloropicrin [PMID 26352163]; chrysene [PMID 22579512]; cisplatin [PMID 23300844]; copper(II) sulfate [PMID 19549813]; cycloheximide [PMID 34873829]; cyclosporin A [PMID 25562108]; cyproconazole [PMID 26238599]; cytarabine [PMID 21198554]; decabromodiphenyl ether [PMID 31675489]; dexamethasone [PMID 28628672]; dibenz[a,h]anthracene [PMID 22579512, 26377693]; dinophysistoxin 1 [PMID 28939011]; diuron [PMID 35967413]; dorsomorphin [PMID 27188386]; doxorubicin [PMID 29803840]; farnesol [PMID 24587105]; folic acid [PMID 16898872]; formaldehyde [PMID 23649840]; geranylgeraniol [PMID 24587105]; indometacin [PMID 28628672].
RHOC is affected by ivermectin [PMID 32959892]; lead(0) [PMID 28903495]; lysophosphatidic acid [PMID 24587105]; menadione [PMID 20044591]; naphthalene [PMID 22579512]; nickel sulfate [PMID 16314067]; ozone [PMID 32699268]; phenanthrene [PMID 22579512]; phenylmercury acetate [PMID 26272509, 27188386]; quercetin [PMID 21632981]; simvastatin [PMID 14630613]; sodium arsenite [PMID 20886546]; sunitinib [PMID 31533062]; terbinafine [PMID 17172416]; tetraphene [PMID 22579512]; triadimefon [PMID 26238599]; tris(2-butoxyethyl) phosphate [PMID 29024780]; tunicamycin [PMID 29453283]; urethane [PMID 28818685]; valproic acid [PMID 28001369]; volatile organic compound [PMID 32699268]; zoledronic acid [PMID 28871336].